References for The Cyclic Peptide Nanotube (cPepNT) Family (TC 1.D.38)
============================================================

Blanco-González, A., M. Calvelo, P.F. Garrido, M. Amorín, J.R. Granja, &.#.1.9.3.;. Piñeiro, and R. Garcia-Fandino. (2021). Transmembrane Self-Assembled Cyclic Peptide Nanotubes Based on α-Residues and Cyclic δ-Amino Acids: A Computational Study. Front Chem 9: 704160.
Calvelo, M., C.I. Lynch, J.R. Granja, M.S.P. Sansom, and R. Garcia-Fandiño. (2021). Effect of Water Models on Transmembrane Self-Assembled Cyclic Peptide Nanotubes. ACS Nano. [Epub: Ahead of Print]
Ghadiri, M.R., J.R. Granja, and L.K. Buehler. (1994). Artificial transmembrane ion channels from self-assembling peptide nanotubes. Nature 369: 301-304.
Gong, T. and J. Fan. (2021). Study on the Assembly Mechanisms and Transport Properties of Transmembrane End-Charged Cyclic Peptide Nanotubes. J Chem Inf Model 61: 2754-2765.
Joozdani, F.A. and M. Taghdir. (2020). A molecular dynamics investigation on transporting mechanism of glucose through a cyclic peptide nanotube. J Biomol Struct Dyn 1-12. [Epub: Ahead of Print]
Montenegro J., Ghadiri MR. and Granja JR. (2013). Ion channel models based on self-assembling cyclic peptide nanotubes. Acc Chem Res. 46(12):2955-65.
Rodríguez-Vázquez, N., H.L. Ozores, A. Guerra, E. González-Freire, A. Fuertes, M. Panciera, J.M. Priegue, J. Outeiral, J. Montenegro, R. Garcia-Fandino, M. Amorin, and J.R. Granja. (2014). Membrane-targeted self-assembling cyclic peptide nanotubes. Curr Top Med Chem 14: 2647-2661.
Xu, J., J.F. Fan, M.M. Zhang, P.P. Weng, and H.F. Lin. (2016). Transport properties of simple organic molecules in a transmembrane cyclic peptide nanotube. J Mol Model 22: 107.
Zhang, M., J. Fan, J. Xu, P. Weng, and H. Lin. (2016). Different transport behaviors of NH4 (+) and NH3 in transmembrane cyclic peptide nanotubes. J Mol Model 22: 233.